Characterised fungal biosynthetic genes: enfumafungin (FunBGCs)

Organism: Hormonema carpetanum ATCC 74360

Genes, in cluster order
- efuK1 (AWW17221.1; 330 aa, +): alpha/beta hydrolase EfuK1
- efuK2 (AWW17221.1; 394 aa, +): oxysterol-binding protein EfuK2